Butanoate metabolism in Saccharomyces cerevisiae S288C
Subsystem of Smallbone2013 - Yeast metabolic model with modular rate law, merged with Pritchard 2002 (BioModels BIOMD0000000473), a genome-scale metabolic model of Saccharomyces cerevisiae S288C. It holds 1 reaction.
The model assigns no subsystems; reactions are grouped by the KEGG pathway of their KEGG reaction, so a group may be only a fragment of its pathway.

- acetoacetyl-CoA + acetyl-CoA ⇌ 3-hydroxy-3-methylglutaryl-CoA + CoA in the cell. hydroxymethylglutaryl CoA synthase, no gene assigned.